A compound

Properties
- Sequence: Ser Arg Asn Val Thr
- Type: Peptide
- Organism: Bacillus subtilis [BSU:BSU25840]

Pathways
- Quorum sensing (map02024)

This compound is PhrE pentapeptide.
KEGG compound C21233

Cross-references
- PubChem: 316933514
